Organism: Homo sapiens
Assembly: Heterotetramer

Components:
RBX1 (E3 ubiquitin-protein ligase RBX1, UniProt P62877), 1 copy
CUL4A (Cullin-4A, UniProt Q13619), 1 copy
DDB1 (DNA damage-binding protein 1, UniProt Q16531), 1 copy
PHIP (PH-interacting protein, UniProt Q8WWQ0), 1 copy

EC: 2.3.2.27
Evidence: biological system reconstruction evidence based on inference from background scientific knowledge used in manual assertion (ECO:0005547)
References: PMID 16949367, PMID 33503431, PMID 30018425

Complex: CRL4-DCAF14 E3 ubiquitin ligase complex, CUL4A variant
Complex Portal accession: CPX-2411
Also called: CRL4-PHIP E3 ubiquitin ligase complex, CUL4A variant; (CRL4)DCAF14 complex; (CRL4)PHIP complex

E3 ubiquitin ligase which catalyzes the transfer of ubiquitin from an E2 enzyme to a substrate bound to a substrate receptor PHIP/DCAF14. The complex is active in stabilizing stalled replication forks, protecting nascent DNA from nuclease-mediated digestion. This activity is RAD51-dependent. PHIP binds replication origins and recruits the complex to chromatin prior to DNA replication.

Properties: The cullin protein (CUL4A/B) acts as an assembly factor that provides a scaffold for assembly of a RING box-domain protein (RBX1), the adaptor protein (DDB1) and a substrate receptor known as a DCAFs (DDB1 and Cullin4-Associated Factor) recruited by DDB1 which in turn recognize specific substrate proteins for ubiquitination. DDB1 uses one of its three beta-propeller domains to anchor to the N-terminal region of CUL4 whilst the other two form an interwoven double-propeller U-shaped fold which provide a binding surface for DCAF proteins.

Gene Ontology: replication fork processing (GO:0031297); DNA replication origin binding (GO:0003688); Cul4A-RING E3 ubiquitin ligase complex (GO:0031464); ubiquitin binding (GO:0043130); ubiquitin protein ligase activity (GO:0061630)